Relations of Homo sapiens CYP3A43 in KEGG, through Pathway Commons
These relations were computed from reaction records, so a cited paper may support only one of the underlying steps.

CYP3A43 catalyses a step that follows the step catalysed by CYP4A22.
CYP3A43 catalyses a step that precedes the step catalysed by CYP4A22.